Organism: Escherichia coli K-12 MG1655
EC: 6.3.2.2
General function: cellular modified amino acid biosynthetic process
Specific function: ATP-dependent carboxylate-amine ligase which exhibits weak glutamate--cysteine ligase activity. However, because of the low catalytic rate, the question remains whether L-cysteine is the actual biological substrate.

Gene Ontology
Function: ATP binding; cellular modified amino acid biosynthetic process; glutamate-cysteine ligase activity; ligase activity, forming carbon-nitrogen bonds

Protein: Putative glutamate--cysteine ligase 2 (ybdK, b0581, UniProt P77213)